MNXR105263: UDP-xylose:protein xylosyltransferase, endoplasmic reticulum

Reaction: UDP + Xyl-L-Ser (protein) + H(+) = UDP-alpha-D-xylose + Protein serine
Mass and charge balanced.
Compounds:
- UDP (MNXM1102128; chebi:58223), C9H11N2O12P2, charge -3, SMILES O=C1C=CN([C@@H]2O[C@H](COP(=O)([O-])OP(=O)([O-])[O-])[C@@H](O)[C@H]2O)C(=O)N1
- Xyl-L-Ser (protein) (MNXM1104619; biggM:xser), C9H14N2O7*2, charge 0, SMILES [*]NC(=O)[C@H](CO[C@@H]1OC[C@@H](O)[C@H](O)[C@H]1O)NC([*])=O
- H(+) (MNXM1; mnx:PROTON), H, charge 1, SMILES [H+]
- UDP-alpha-D-xylose (MNXM1363954; chebi:57632), C14H20N2O16P2, charge -2, SMILES O=C1C=CN([C@@H]2O[C@H](COP(=O)([O-])OP(=O)([O-])O[C@H]3OC[C@@H](O)[C@H](O)[C@H]3O)[C@@H](O)[C@H]2O)C(=O)N1
- Protein serine (MNXM728739; chebi:8572), C4H6N2O3*2, charge 0, SMILES [*]NC(=O)[C@H](CO)NC([*])=O

The same reaction in each source database:
- BiGG XYLTer (UDP-xylose:protein xylosyltransferase, endoplasmic reticulum): H+ + UDP C9H11N2O12P2 + Xyl-L-Ser (protein) = Protein-linked serine residue (glycosaminoglycan attachment site) + UDP-D-xylose
